anaerobic aromatic compound degradation (Thauera aromatica) in Arabidopsis thaliana
Subsystem of Published model iRS1597, a genome-scale metabolic model of Arabidopsis thaliana. It holds 1 reaction and 3 genes.
The model file names no subsystems; reactions are grouped by the subsystem or pathway that their identifiers have in BiGG, VMH, KEGG or MetaCyc, so a group may be only a fragment of its pathway.

- H2O + 6-Oxo-2-hydroxycyclohexane-1-carboxyl-CoA -> H+ + 3-Hydroxypimeloyl-CoA in the cytoplasm. R05593_c, encoded by FATB [AT1G08510] or FaTA [AT3G25110] or AT4G00520.

Genes: FATB, FaTA, AT4G00520